melanoma
Organism: Homo sapiens
Source: CancerGeneCensus, tumour types somatic

Members (11):
- A1CF, BMP5, CDH10, CDH17, CYP2C8, ISX, MITF, PPP6C, RGS7, SKI, TRRAP